# Gentamicin X2 + FAD <=> 6'-Oxogentamicin X2 + FADH2
KEGG reaction R11295

## Equation
Gentamicin X2 + FAD <=> 6'-Oxogentamicin X2 + FADH2

## Compounds
* FAD (C00016, C27H33N9O15P2)
* FADH2 (C01352, C27H35N9O15P2)
* Gentamicin X2 (C17702, C19H38N4O10)
* 6'-Oxogentamicin X2 (C21267, C19H36N4O10)

## Substrate-product pairs
* Gentamicin X2 / 6'-Oxogentamicin X2 (RC00450)

## Pathways
* Neomycin, kanamycin and gentamicin biosynthesis (map00524)
* Biosynthesis of secondary metabolites (map01110)

## Orthologs
* gentamicin-X2/G418 6'-oxidase (genQ, gacJ, K20595)
